# Peritubular myoid cells
Organism: Homo sapiens
Source: PanglaoDB, cell type

Members (26):
1. ALDH1A3, APOA1, C7, CILP, COL15A1, CYP1B1, EPHX1, GSTM3, INTS6, KCNMB1, LAMB2, LAMC3, MYH11, MYL9, MYLIP, OSR2, RARRES2, RASD1, RNASE1, SAT2, TMEM98, TPM1, TPM2, TPM4, WNT1, WNT2B